Enzyme class EC 1.10.3.-: Oxidoreductases > Acting on diphenols and related substances as donors > With oxygen as acceptor

Members:

- EC 1.10.3.1: catechol oxidase. 2 catechol + O2 = 2 1,2-benzoquinone + 2 H2O
- EC 1.10.3.2: laccase. 4 hydroquinone + O2 = 4 benzosemiquinone + 2 H2O
- EC 1.10.3.3: L-ascorbate oxidase. 4 L-ascorbate + O2 = 4 monodehydro-L-ascorbate radical + 2 H2O
- EC 1.10.3.4: o-aminophenol oxidase. 4 2-aminophenol + 3 O2 = 2 2-aminophenoxazin-3-one + 6 H2O
- EC 1.10.3.5: 3-hydroxyanthranilate oxidase. 3-hydroxyanthranilate + O2 = 6-imino-5-oxocyclohexa-1,3-dienecarboxylate + H2O2
- EC 1.10.3.6: rifamycin-B oxidase. rifamycin B + O2 + 2 H(+) = rifamycin O + H2O2
- EC 1.10.3.7: Transferred entry: 1.21.3.4 (sulochrin oxidase [(+)-bisdechlorogeodin-forming])
- EC 1.10.3.8: Transferred entry: 1.21.3.5 (sulochrin oxidase [(-)-bisdechlorogeodin-forming])
- EC 1.10.3.9: photosystem II. 2 a plastoquinone + 4 hnu + 2 H2O = 2 a plastoquinol + O2
- EC 1.10.3.10: Transferred entry: 7.1.1.3 (ubiquinol oxidase (H(+)-transporting))
- EC 1.10.3.11: ubiquinol oxidase (non-electrogenic). 2 a ubiquinol + O2 = 2 a ubiquinone + 2 H2O
- EC 1.10.3.12: Transferred entry: 7.1.1.5 (menaquinol oxidase (H(+)-transporting))
- EC 1.10.3.13: Transferred entry: 7.1.1.4 (caldariellaquinol oxidase (H(+)-transporting))
- EC 1.10.3.14: Transferred entry: 7.1.1.7 (ubiquinol oxidase (electrogenic, proton-motive force generating))
- EC 1.10.3.15: grixazone synthase. 2 3-amino-4-hydroxybenzoate + N-acetyl-L-cysteine + 2 O2 + H(+) = grixazone B + CO2 + 4 H2O
- EC 1.10.3.16: dihydrophenazinedicarboxylate synthase. (1) (1R,6R)-1,4,5,5a,6,9-hexahydrophenazine-1,6-dicarboxylate + O2 = (1R,10aS)-1,4,10,10a-tetrahydrophenazine-1,6-dicarboxylate + H2O2. (2) (1R,10aS)-1,4,10,10a-tetrahydrophenazine-1,6-dicarboxylate + O2 = (5aS)-5,5a-dihydrophenazine-1,6-dicarboxylate + H2O2. (3) (1R,10aS)-1,4,10,10a-tetrahydrophenazine-1-carboxylate + O2 = (10aS)-10,10a-dihydrophenazine-1-carboxylate + H2O2. (4) (1R)-1,4,5,10-tetrahydrophenazine-1-carboxylate + O2 = (10aS)-10,10a-dihydrophenazine-1-carboxylate + H2O2
- EC 1.10.3.17: superoxide oxidase. a ubiquinol + 2 O2 = 2 superoxide + a ubiquinone + 2 H(+)
- EC 1.10.3.18: torosachrysone 7,10'-coupling laccase. 4 (R)-torosachrysone + O2 = 2 phlegmacin + 2 H2O + 2 H(+)
